Reaction: 1,2-Diacyl-sn-glycerol(18:2(9Z,12Z)/18:0) (MNXM1091554) + CDP-ethanolamine (MNXM1103456) = Phosphatidylethanolamine(18:2(9Z,12Z)/18:0) (MNXM1093891) + CMP (MNXM1103302)
Not balanced or not checked.
Compounds:
- 1,2-Diacyl-sn-glycerol(18:2(9Z,12Z)/18:0) (MNXM1091554; biggM:12dgr182n6180)
- CDP-ethanolamine (MNXM1103456; chebi:57876), C11H19N4O11P2, charge -1, SMILES NC1=NC(=O)N([C@@H]2O[C@H](COP(=O)([O-])OP(=O)([O-])OCC[NH3+])[C@@H](O)[C@H]2O)C=C1
- Phosphatidylethanolamine(18:2(9Z,12Z)/18:0) (MNXM1093891; biggM:pe182n6180)
- CMP (MNXM1103302; chebi:60377), C9H12N3O8P, charge -2, SMILES NC1=NC(=O)N([C@@H]2O[C@H](COP(=O)([O-])[O-])[C@@H](O)[C@H]2O)C=C1

The same reaction in each source database:
- BiGG: CMP C9H12N3O8P + H+ + Phosphatidylethanolamine(18:2(9Z,12Z)/18:0) = CDPethanolamine C11H19N4O11P2 + 1,2-Diacyl-sn-glycerol(18:2(9Z,12Z)/18:0)

Names: CDP-ethanolamine: diacylglycerol ethanolamine phosphotransferase (18:2(9Z,12Z)/18:0)

Source identifiers: BiGG ETHAPT_LNA_STC_c
MetaNetX MNXR156241
